An enzyme

## Reaction
- (S)-lactate + O2 = pyruvate + H2O2

## Reactions in KEGG
- (S)-Lactate + Oxygen <=> Pyruvate + Hydrogen peroxide (R11996)

## Substrates
- (S)-lactate; O2

## Products
- pyruvate; H2O2

The enzyme described above: L-lactate oxidase
EC 1.1.3.2
Class: Oxidoreductases > Acting on the CH-OH group of donors > With oxygen as acceptor
Systematic name: (S)-lactate:oxygen 2-oxidoreductase
Also called: lctO (gene name); LOX

## Comment
- Contains flavin mononucleotide (FMN). The best characterized enzyme is that from the bacterium Aerococcus viridans. The enzyme is widely used in biosensors to measure the lactate concentration in blood and other tissues.

## Orthologs
- L-lactate oxidase (lctO, K10530)

## History
- EC 1.1.3.2 created 1961, transferred 1972 to EC 1.13.12.4, reinstated 2018

## References
- Duncan JD et al. Purification and properties of Aerococcus viridans lactate oxidase. Biochem Biophys Res Commun 164:919-26 (1989) PMID:2818595
- Maeda-Yorita K et al. L-lactate oxidase and L-lactate monooxygenase: mechanistic variations on a common structural theme. Biochimie 77:631-42 (1995) PMID:8589073
- Gibello A et al. Cloning and analysis of the L-lactate utilization genes from Streptococcus iniae. Appl Environ Microbiol 65:4346-50 (1999) PMID:10508058
- Umena Y et al. The crystal structure of L-lactate oxidase from Aerococcus viridans at 2.1A resolution reveals the mechanism of strict substrate recognition. Biochem Biophys Res Commun 350:249-56 (2006) PMID:17007814
- Furuichi M et al. X-ray structures of Aerococcus viridans lactate oxidase and its complex with D-lactate at pH 4.5 show an alpha-hydroxyacid oxidation mechanism. J Mol Biol 378:436-46 (2008) PMID:18367206
- Stoisser T et al. Conformational flexibility related to enzyme activity: evidence for a dynamic active-site gatekeeper function of Tyr(215) in Aerococcus viridans lactate oxidase. Sci Rep 6:27892 (2016) PMID:27302031
